A KEGG ortholog group

Reactions catalysed
* L-Fuconate <=> 2-Dehydro-3-deoxy-L-fuconate + H2O (R03688)

Pathways
* Fructose and mannose metabolism (map00051)
* Metabolic pathways (map01100)
* Microbial metabolism in diverse environments (map01120)

Functional classification
* Enzymes > 4. Lyases > 4.2  Carbon-oxygen lyases > 4.2.1  Hydro-lyases > 4.2.1.68  this ortholog

The ortholog described above: L-fuconate dehydratase
KEGG ortholog K18334
Symbol: fucD
EC: 4.2.1.68

Genes in model organisms
* Homo sapiens (human): ENOSF1
* Danio rerio (zebrafish): enosf1

Cross-references
* COG: COG4948
* GO: 0050023

References
* Yew WS et al. Evolution of enzymatic activities in the enolase superfamily: L-fuconate dehydratase from Xanthomonas campestris. Biochemistry 45:14582-97 (2006) doi:10.1021/bi061687o
* Wichelecki DJ et al. Enzymatic and structural characterization of rTSgamma provides insights into the function of rTSbeta. Biochemistry 53:2732-8 (2014) doi:10.1021/bi500349e
